Reaction: Heme D C34H30FeN4O6 (MNXM167899) = heme b (MNXM249) + 2 H2O (WATER)
Not balanced or not checked.
Compounds:
- Heme D C34H30FeN4O6 (MNXM167899; biggM:hemeD)
- heme b (MNXM249; chebi:60344), C34H30FeN4O4, charge -2, SMILES C=CC1=C(C)C2=CC3=C(C=C)C(C)=C4C=C5C(C)=C(CCC(=O)[O-])C6=[N+]5[Fe-2]5(N7C(=CC1=[N+]25)C(C)=C(CCC(=O)[O-])C7=C6)N43
- H2O (WATER; mnx:WATER), H2O, charge 0, SMILES [H]O[H]

The same reaction in each source database:
- BiGG: 5 H+ + Heme D C34H30FeN4O6 = 2 H2O H2O + Protoheme C34H30FeN4O4

Names: Heme D synthase

Source identifiers: BiGG HEMEDS
MetaNetX MNXR100593
